Pathway: UMP biosynthesis via salvage pathway
Organism: Lactobacillus delbrueckii subsp. bulgaricus (strain ATCC 11842 / DSM 20081 / BCRC 10696 / JCM 1002 / NBRC 13953 / NCIMB 11778 / NCTC 12712 / WDCM 00102 / Lb 14)

Class: Pyrimidine metabolism

Sub-pathway: UMP from uracil
Step 1 of 1: Uracil phosphoribosyltransferase, gene upp (Ldb0704), UniProt Q1GAX2, EC 2.4.2.9
  UMP + diphosphate = 5-phospho-alpha-D-ribose 1-diphosphate + uracil [RHEA:13017]
  Cofactors: Mg(2+)
  Regulation: Allosterically activated by GTP.
  Evidence for the pathway: by sequence model
